ammonia assimilation cycle I

Source: MetaCyc pathway diagram

Identifier: PWY-6963

Processes:
1. 2-oxoglutarate + NADH + H+ + gln => NAD+ + 2 glu
   catalysed by: GOGAT (needs or is activated by a flavin) (inhibited by glu, NAD+, asn, asp, oxaloacetate); YDL171C
2. ammonium + ATP + glu => H+ + phosphate + gln + ADP
   catalysed by: GlnA (needs or is activated by Mn2+) (inhibited by carbamoyl phosphate, gly, 2-amino-3-(phosphomethylphosphinyl)propanoate, L-methionine-D,L-sulphoximine, his, γ-methylphosphinothricin, D,L-cyclohexanephosphinothricin, D,L- γ-hydroxyphosphinothricin, CTP, D-glucosamine 6-phosphate, trp, ser, ala, L-phosphinothricin, AMP, D,L-α-methylphosphinothricin); glutamine synthetase; GlnT; GlnA; GluN; GS1; glutamine synthetase, type II (octamer); glutamine synthetase, type II; GlnN; glutamine synthetase, type II (tetramer); glutamine synthetase, type IV
